Genome-wide Expression Analysis and Metabolite Profiling Elucidate Transcriptional Regulation of Flavonoid Biosynthesis and Modulation under Abiotic Stresses in Banana
Genome-wide Expression Analysis and Metabolite Profiling Elucidate Transcriptional Regulation of Flavonoid Biosynthesis and Modulation under Abiotic Stresses in Banana. Ashutosh Pandey, et al. Sci Rep. 2016;6:31361. PMC4990921, F1

Dashed arrows represent multiple enzymatic steps. ANS, anthocyanidin synthase; ANR, anthocyanidin reductase; CHS, chalcone synthase; CHI, chalcone isomerase; DFR, dihydro flavanol 4-reductase; F3H, flavanone 3-hydroxylase; F3′H, flavonoid 3′-hydroxylase; F3′5′H, flavonoid 3′5′ hydroxylase; FLS, flavonol synthase; LAR, leucoanthocyanidin reductase.
